Category: Zinc fingers CCCH-type
Organism: Homo sapiens
Source: HGNC, mainclass

Members (58):
1. CNOT4, CPSF4, CPSF4L, DHX57, DUS3L, HELZ, HELZ2, LENG9, MBNL1, MBNL2, MBNL3, MKRN1, MKRN2, MKRN3, NUP42, PAN3, PARP12, PPP1R10, PRR3, RBM22, RBM26, RBM27, RC3H1, RC3H2, RNF113A, RNF113B, TIPARP, TOE1, TRMT1, U2AF1, U2AF1L4, UNK, UNKL, ZC3H10, ZC3H11A, ZC3H11B, ZC3H11C, ZC3H12A, ZC3H12B, ZC3H12C, ZC3H12D, ZC3H13, ZC3H14, ZC3H15, ZC3H18, ZC3H3, ZC3H4, ZC3H6, ZC3H7A, ZC3H7B
2. ZC3H8, ZC3HAV1, ZFP36, ZFP36L1, ZFP36L2, ZGPAT, ZMAT5, ZRSR2